A molecular map in Homo sapiens.

Interactions:
1. dopaminoquinone [neuron] + PRKN {active} [neuron] => PRKN {dopaminoquinone} [neuron] (PMID 16227987)
2. PRKN {dopaminoquinone} [neuron] => insoluble aggregates (PRKN) [neuron] (PMID 16227987)
3. indole-5,6-quinone [neuron] => leukoaminochrome [neuron] (catalysed by NQO1 [neuron]; PMID 12835121)
4. leukoaminochrome [neuron] => indole-5,6-quinone [neuron] (PMID 12835121)
5. indole-5,6-quinone [neuron] + 5,6-dihydroxyindole-2-carboxylic acid [neuron] => neuromelanin biosynthetic process [neuron] (catalysed by polymerization [neuron]; PMID 12835121)
6. GTP [neuron] + H2O [neuron] => DHNTP [neuron] (catalysed by GCH1 [neuron]; inhibited by GCHFR:GCH1 [neuron], tetrahydrobiopterin [neuron]; requires L-phenylalanine [neuron]; PMID 16778797, 24993959)
7. DHNTP [neuron] => PTHP [neuron] (catalysed by PTS {phosphorylated at S19, active} [neuron])
8. PTHP [neuron] => tetrahydrobiopterin [neuron] (catalysed by SPR {phosphorylated at S213, active} [neuron])
9. O2 [neuron] + L-tyrosine [neuron] + tetrahydrobiopterin [neuron] => L-dopa [neuron] + 4a-hydroxytetrahydrobiopterin [neuron] (catalysed by Tyrosine 3-monooxygenase (Fe2+:TH {phosphorylated at S19}) {active} [neuron], TYR [neuron]; PMID 12835121, 8101641)
10. tetrahydrobiopterin [neuron] inhibits ROS [neuron] (PMID 11447224)
11. L-dopa [neuron] => dopamine [neuron] + CO2 [neuron] (catalysed by DDC {active} [neuron]; PMID 1540578, 2590185)
12. L-dopa [neuron] => L-dopaquinone [neuron] (catalysed by TYR [neuron]; PMID 12835121)
13. dopamine [neuron] + S-adenosyl-L-methionine [neuron] => 1-chloro-2,4-dinitrobenzene [neuron] + S-adenosyl-L-homocysteine [neuron] (catalysed by COMT [neuron])
14. O2 [neuron] + dopamine [neuron] + H2O [neuron] => ammonia [neuron] + DOPAL [neuron] + hydrogen peroxide [neuron] (catalysed by FAD:MAOA [mitochondrion], MAOB:FAD [mitochondrion]; PMID 17379813, 16791599)
15. dopamine [neuron] => dopaminoquinone [neuron] (catalysed by TYR [neuron]; PMID 12835121)
16. dopamine [neuron] => 3-O-Methyldopamine [neuron] (catalysed by COMT [neuron]; PMID 16791599)
17. H2O [neuron] + 1-chloro-2,4-dinitrobenzene [neuron] + O2 [neuron] => ammonia [neuron] + bufotenin [neuron] + hydrogen peroxide [neuron] (catalysed by FAD:MAOA [mitochondrion])
18. DOPAL [neuron] may activate ROS [neuron] (PMID 11532332)
19. DOPAL [neuron] => DOPAC [neuron] (catalysed by ALDH1A1 [neuron], ALDH3A1 [neuron], ALDH9A1 [neuron], ALDH2 [neuron]; PMID 17379813, 16791599, 25705376, 24865427)
20. DOPAL [neuron] => DOPET [neuron] (catalysed by AKR1A1 [neuron], AKR1B1 [neuron]; PMID 16791599)
21. DOPAC [neuron] => homovanillic acid [neuron] (catalysed by COMT [neuron]; PMID 16791599)
22. dopaminoquinone [neuron] + PARK7 [neuron] => PARK7 {dopaminoquinone} [neuron] (PMID 12835121, 22431735)
23. dopaminoquinone [neuron] => dopamine [neuron] (catalysed by SOD1 [neuron]; PMID 12835121)
24. dopaminoquinone [neuron] => leukoaminochrome [neuron] (PMID 12835121)
25. dopaminoquinone [neuron] + SNCA [neuron] => SNCA {dopaminoquinone} [neuron] (PMID 12835121)
26. PARK7 {dopaminoquinone} [neuron] inhibits PARK7 [neuron] (PMID 22431735)
27. L-dopaquinone [neuron] + PARK7 [neuron] => PARK7 {L-dopaquinone} [neuron] (PMID 12835121, 22431735)
28. PARK7 [neuron] => PARK7 {SOH@C106, active} [neuron] (PMID 23766857)
29. PARK7 {L-dopaquinone} [neuron] inhibits PARK7 [neuron] (PMID 22431735)
30. PARK7 {SOH@C106, active} [neuron] activates DDC {active} [neuron] (PMID 19703902)
31. PARK7 {SOH@C106, active} [neuron] activates Tyrosine 3-monooxygenase (Fe2+:TH {phosphorylated at S19}) {active} [neuron] (PMID 19703902)
32. Tyrosine 3-monooxygenase (Fe2+:TH {phosphorylated at S19}) {active} [neuron] => Tyrosine 3-monooxygenase (TH:Fe2+) [neuron] (catalysed by PP2A (PPP2CB:PPP2CA) [neuron]; PMID 20356833, 16030137)
33. Tyrosine 3-monooxygenase (TH:Fe2+) [neuron] => Tyrosine 3-monooxygenase (Fe2+:TH {phosphorylated at S19}) {active} [neuron] (catalysed by cAMP/cGMP protein kinase [neuron]; PMID 20356833, 16030137, 19703902)
34. 3-O-Methyldopamine [neuron] => homovanillin [neuron] (catalysed by FAD:MAOA [mitochondrion], MAOB:FAD [mitochondrion]; PMID 16791599)
35. homovanillin [neuron] => homovanillic acid [neuron] (catalysed by ALDH1A1 [neuron], ALDH2 [neuron], ALDH3A1 [neuron], ALDH9A1 [neuron]; PMID 16791599)
36. L-dopaquinone [neuron] + SNCA [neuron] => SNCA {L-dopaquinone} [neuron] (PMID 12835121)
37. L-dopaquinone [neuron] => leucodopachrome [neuron] (PMID 12835121)
38. leucodopachrome [neuron] => L-dopachrome [neuron] (PMID 12835121)
39. L-dopachrome [neuron] => 5,6-dihydroxyindole-2-carboxylic acid [neuron] (PMID 12835121)
40. L-dopachrome [neuron] => 5,6-dihydroxyindole [neuron] (PMID 12835121)
41. 5,6-dihydroxyindole [neuron] => indole-5,6-quinone [neuron] (PMID 12835121)
42. 5,6-dihydroxyindole [neuron] <=> indole-5,6-quinone [neuron] (PMID 12835121)
43. GCH1 [neuron] + GCHFR [neuron] => GCHFR:GCH1 [neuron] (association; PMID 16778797, 24993959)
44. SNCA [neuron] activates PP2A (PPP2CB:PPP2CA) [neuron] (PMID 20356833, 16030137, 22326202)
45. MAOB [mitochondrion] => MAOB {ubiquitinated} [mitochondrion] (catalysed by PRKN [mitochondrion]; PMID 18614015, 23503661)
46. acetaldehyde [neuron] <=> acetate [neuron] (catalysed by ALDH3A1 [neuron])
47. acetate [neuron] => acetyl-CoA [neuron] (catalysed by ACSS2 [neuron])
48. ethanol [neuron] <=> acetaldehyde [neuron] (catalysed by AKR1A1 [neuron], AKR1B1 [neuron])
49. ethanol [neuron] <=> acetaldehyde [neuron] (catalysed by ADH1A [neuron])

Genes: TH, GCHFR, GCH1, PRKN, MAOA, MAOB, PPP2CB, PPP2CA, ALDH9A1, AKR1A1, ADH1A, PARK7, PTS, SNCA, ALDH3A1, DDC, SPR, COMT, ALDH2, SOD1, ACSS2, AKR1B1, TYR, NQO1, ALDH1A1

Small molecules and drugs: Fe2+, FAD, DOPAC, ammonia, hydrogen peroxide, H2O, S-adenosyl-L-methionine, L-dopachrome, acetyl-CoA, acetate, 5,6-dihydroxyindole, dopaminoquinone, L-phenylalanine, DHNTP, dopamine, 5,6-dihydroxyindole-2-carboxylic acid, 1-chloro-2,4-dinitrobenzene, S-adenosyl-L-homocysteine, DOPAL, ROS, indole-5,6-quinone, O2, homovanillin, PTHP, 3-O-Methyldopamine, leucodopachrome, acetaldehyde, ethanol, L-tyrosine, bufotenin, CO2, leukoaminochrome, GTP, tetrahydrobiopterin, L-dopa, homovanillic acid, DOPET, 4a-hydroxytetrahydrobiopterin, L-dopaquinone

Outcomes and processes: polymerization, neuromelanin biosynthetic process

Map: Dopamine metabolism
Parkinson's Disease Map.